VASP: innate immunity interactions
Curated in InnateDB. Organism: Homo sapiens.

HIF1A physically associates with VASP promoter (physical association; VASP DNA). electrophoretic mobility supershift assay, epithelial cell, embryonic kidney cell line, PMID 22320863